DNA mismatch repair protein MutH (mutH, b2831, UniProt P06722)

Organism: Escherichia coli K-12 MG1655
General function: regulation of DNA recombination
Specific function: Sequence-specific endonuclease that cleaves unmethylated GATC sequences. It is involved in DNA mismatch repair.

Gene Ontology:
Function: cytoplasm; DNA binding; DNA modification; endonuclease activity; mismatch repair; mismatch repair complex; nucleic acid phosphodiester bond hydrolysis; regulation of DNA recombination; T/G mismatch-specific endonuclease activity